4-tert-octylphenol
Danio rerio, Comparative Toxicogenomics Database, MeSH C105260

4-tert-octylphenol results in increased activity of protein:
- esr1, esr2b (PMID 22045033)
- acox1 (PMID 16002344)

4-tert-octylphenol results in increased expression of mRNA:
- cyp19a1b (PMID 23721851)

Interactions in context:
- [4-tert-octylphenol co-treated with Estradiol co-treated with bisphenol A] results in increased expression of CYP19A1B mRNA (PMID 23721851)
- [4-tert-octylphenol co-treated with Ethinyl Estradiol co-treated with bisphenol A co-treated with Estrone] results in increased expression of CYP19A1B mRNA (PMID 23721851)
- 4-tert-octylphenol binds to and results in increased activity of ESR1 protein (PMID 33049310)
- 4-tert-octylphenol binds to and results in increased activity of ESR2B protein (PMID 33049310)
- UGT5A5 protein results in increased glucuronidation of 4-tert-octylphenol (PMID 24728488)
- UGT5B2 protein results in increased glucuronidation of 4-tert-octylphenol (PMID 24728488)
- UGT5E1 protein results in increased glucuronidation of 4-tert-octylphenol (PMID 24728488)
